(GlcN)1 (Man)4 (EtN)3 (P)3 (protein)1 (Cer)1 (Ino-P)1
KEGG glycan G13354

[Properties]
* Composition: (GlcN)1 (Man)4 (EtN)3 (P)3 (protein)1 (Cer)1 (Ino-P)1

[Pathways]
* Glycosylphosphatidylinositol (GPI)-anchor biosynthesis (map00563)
* Metabolic pathways (map01100)

[References]
* Kinoshita T and Fujita M. Biosynthesis of GPI-anchored proteins: special emphasis on GPI lipid remodeling. J Lipid Res 57:6-24 (2016) PMID:26563290
